Organism: Homo sapiens

Steps in order:

Step 1. ATF6B:HSPA5 (ATF6-beta:BiP) dissociates and HSPA5 binds unfolded protein
Equation: unfolded protein [endoplasmic reticulum lumen] + ATP6B:BiP [endoplasmic reticulum membrane] -> BiP:Unfolded Protein [endoplasmic reticulum lumen] + ATF6B {glycosylated residue at 476, glycosylated residue at 505, glycosylated residue at 610, glycosylated residue at 627, glycosylated residue at 676} [endoplasmic reticulum membrane]
Based on homology of the C-terminal lumenal domains of ATF6 and ATF6B, ATF6B is inferred to interact with HSPA5 (BiP, GRP78) and dissociate from HSPA5 as HSPA5 binds unfolded protein. The release of HSPA5 from ATF6B allows ATF6B to transit from the endoplasmic reticulum to the Golgi where it is activated by cleavage. Deletion of the C-terminal domain of ATF6B causes increased production of membrane proteins, possibly due to constitutive transit of the N-terminal domain to the nucleus (Choi et al. 2025).
Where:
  ATP6B:BiP = complex of ATF6B {glycosylated residue at 476, glycosylated residue at 505, glycosylated residue at 610, glycosylated residue at 627, glycosylated residue at 676}, HSPA5
  BiP:Unfolded Protein = complex of HSPA5, unfolded protein
References, PMID: 40281769
Next: step 2

Step 2. ATF6B (ATF6-beta) translocates from the endoplasmic reticulum to the Golgi
Equation: ATF6B {glycosylated residue at 476, glycosylated residue at 505, glycosylated residue at 610, glycosylated residue at 627, glycosylated residue at 676} [endoplasmic reticulum membrane] -> ATF6B {glycosylated residue at 476, glycosylated residue at 505, glycosylated residue at 610, glycosylated residue at 627, glycosylated residue at 676} [Golgi membrane]
In unstressed cells, ATF6B resides in the endoplasmic reticulum (ER) membrane due to its transmembrane domain (Haze et al. 2001). During ER stress, ATF6B traffics to the Golgi membrane where it is cleaved. As inferred from the homologous ATF6, ATF6B is likely complexed with HSPA5 (BiP, GRP78) in the ER of unstressed cells and is released from the complex during stress, exposing Golgi localization signals in ATF6B. Deletion of the C-terminal domain of ATF6B causes increased production of membrane proteins, possibly due to constitutive transit of the N-terminal domain to the nucleus (Choi et al. 2025).
References, PMID: 11256944, 40281769
Next: step 3

Step 3. MBTPS1 (S1P) cleaves ATF6B (ATF6-beta)
Equation: ATF6B {glycosylated residue at 476, glycosylated residue at 505, glycosylated residue at 610, glycosylated residue at 627, glycosylated residue at 676} -> ATF6B(441-703) {glycosylated residue at 476, glycosylated residue at 505, glycosylated residue at 610, glycosylated residue at 627, glycosylated residue at 676} + ATF6B(2-440)
Takes place in: Golgi membrane
Enzyme or catalyst: MBTPS1, serine-type endopeptidase activity (EC 3.4.21.-)
ATF6B is anchored in the Golgi membrane and cleaved in the lumenal domain to release a N-terminal fragment into the cytosol (Haze et al. 2001, Guan et al. 2009, Odisho et al. 2015). By inference from the homolog ATF6, the MBTPS1 (S1P) cleaves at a RRHLL motif at amino acid residue 440 (Thuerauf et al. 2007). Glycosylation of 5 sites in the lumenal domain of ATF6B is required for cleavage (Guan et al. 2009). Deletion of the C-terminal domain of ATF6B causes increased production of membrane proteins, possibly due to constitutive transit of the N-terminal domain to the nucleus (Choi et al. 2025).
References, PMID: 17522056, 11256944, 25447309, 19693772, 40281769
Next: step 4

Step 4. MBTPS2 (S2P) cleaves ATF6B (ATF6-beta)
Equation: ATF6B(2-440) [Golgi membrane] -> ATF6B(2-398) [cytosol] + ATF6B(399-440) [Golgi membrane]
Enzyme or catalyst: MBTPS2 [Golgi membrane], metalloendopeptidase activity (EC 3.4.24.-)
ATF6B is anchored in the Golgi membrane and cleaved in the lumenal domain to release a N-terminal fragment into the cytosol (Haze et al. 2001, Guan et al. 2009, Odisho et al. 2015). By inference from SREBFs (SREBPs) and ATF6, cleavage by MBTPS2 (S2P) is believed to occur around amino acid residue 399 (Thuerauf et al. 2007). Glycosylation of 5 sites in the lumenal domain of ATF6B is required for cleavage (Guan et al. 2009). Deletion of the C-terminal domain of ATF6B causes increased production of membrane proteins, possibly due to constitutive transit of the N-terminal domain to the nucleus (Choi et al. 2025).
References, PMID: 17522056, 11256944, 25447309, 19693772, 40281769
Next: step 5

Step 5. ATF6B (ATF6-beta) translocates from the cytosol to the nucleus
Equation: ATF6B(2-398) [cytosol] -> ATF6B(2-398) [nucleoplasm]
The cytosolic N-terminal cleavage product of ATF6B traffics to the nucleus where it activates transcription of target genes (Haze et al. 2001, Yoshida et al. 2001, Odisho et al. 2015, Mizuuchi et al. 2016), however ATF6B has weak activation activity and thereby serves to inhibit activation by ATF6 (ATF6-alpha) when ATF6B heterodimerizes with ATF6 (Thuerauf et al. 2004, Thuerauf et al. 2007, Guan et al. 2009).
References, PMID: 17522056, 11256944, 26648175, 11158310, 25447309, 14973138, 19693772

Members (4): ATF6B, HSPA5, MBTPS1, MBTPS2

Pathway: ATF6B (ATF6-beta) activates chaperones
Reactome R-HSA-8874177; GO: endoplasmic reticulum unfolded protein response (GO:0030968)

Part of: Unfolded Protein Response (UPR)

Like its homolog ATF6 (reviewed in Fox and Andrew 2015), ATF6B is activated by cleavage in response to endoplasmic reticulum (ER) stress (Haze et al. 2001). In unstressed cells, ATF6B spans the ER membrane where its lumenal domain probably forms a complex with HSPA5 (BiP, GRP78). During ER stress, HSPA5 dissociates from ATF6B, exposing Golgi localization signals in the lumenal domain of ATF6B and causing ATF6B to traffic to the Golgi membrane. The Golgi-resident proteases MBTPS1 (S1P) and MBTPS2 (S2P) cleave ATF6B and release the cytoplasmic (N-terminal) domain, which contains a transcription activation domain, a bZIP dimerization domain, and a nuclear localization signal (Haze et al. 2001). N-glycosylation in the lumenal domain of ATF6B is required for cleavage (Guan et al. 2009). The cytoplasmic fragment transits to the nucleus where it acts as a weak transcription activator (Haze et al. 2001). By forming heterodimers with the strong activator ATF6, ATF6B may act as an inhibitory modulator of ATF6 (Thuerauf et al. 2004, Thuerauf et al. 2007). Deletion of the ER (C-terminal) domain of ATF6B in HEK293 cells causes increased production of membrane proteins, possibly due to constitutive transit of the N-terminal domain of ATF6B to the nucleus and activation of genes (Choi et al. 2025).
References, PMID: 25821458, 17522056, 11256944, 11158310, 14973138, 19693772, 40281769